bacitracin transport system permease protein
KEGG ortholog K19084
Symbol: braE, bceB

[Pathways]
  ABC transporters (map02010)
  Two-component system (map02020)

[Functional classification]
  KEGG Orthology (KO) > Brite Hierarchies > Protein families: signaling and cellular processes > Transporters
  Transporters > ABC transporters, prokaryotic type > ABC-2 type and other transporters > Bacitracin transporter

[Cross-references]
  COG: COG0577
  TC: 3.A.1.134

[References]
  Hiron A et al. Bacitracin and nisin resistance in Staphylococcus aureus: a novel pathway involving the BraS/BraR two-component system (SA2417/SA2418) and both the BraD/BraE and VraD/VraE ABC transporters. Mol Microbiol 81:602-22 (2011) doi:10.1111/j.1365-2958.2011.07735.x
  Kawada-Matsuo M et al. Role of two-component systems in the resistance of Staphylococcus aureus to antibacterial agents. Virulence 2:427-30 (2011) doi:10.4161/viru.2.5.17711
